MNXR158068: reaction in the MetaNetX namespace

Reaction: Crotonyl-CoA + H2O = (3S)-3-hydroxybutanoyl-CoA
Not balanced or not checked.
Compounds:
- Crotonyl-CoA (MNXM1092738; biggM:ctncoa)
- H2O (WATER; mnx:WATER), H2O, charge 0, SMILES [H]O[H]
- (3S)-3-hydroxybutanoyl-CoA (MNXM1105912; chebi:57316), C25H38N7O18P3S, charge -4, SMILES C[C@H](O)CC(=O)SCCNC(=O)CCNC(=O)[C@H](O)C(C)(C)COP(=O)([O-])OP(=O)([O-])OC[C@H]1O[C@@H](N2C=NC3=C2N=CN=C3N)[C@H](O)[C@@H]1OP(=O)([O-])[O-]

The same reaction in each source database:
- BiGG HBCH: H2O H2O + Crotonyl-CoA = (S)-3-Hydroxybutanoyl-CoA + 4 H+
